UNG (uracil-DNA glycosylase)
Signalling relations curated in SPIKE. Organism: Homo sapiens.

Member of: DNA glycosylases (family)
Upstream: PPM1D inhibits (-) UNG by dephosphorylation [Lu 2005, PMID 15870257]
Interacts with: RPA2 (IP) [PMID 10872450, 16189514]; PPM1D (IP) [PMID 15327777, 16189514]; PCNA (IP) [PMID 16189514]